# FAT1
Organism: Homo sapiens
Protein name: Protocadherin Fat 1

Ligands in cell-cell communication lists:
- GPHA2 (Glycoprotein hormone alpha-2): listed by NicheNet v1; predicted
- ITGB1 (Integrin beta-1): listed by NicheNet v1; predicted
- TNF (Tumor necrosis factor): listed by NicheNet v1; predicted
- VEGFB (Vascular endothelial growth factor B): listed by NicheNet v1; predicted